hsa-miR-7114-5p
Homo sapiens, miRTarBase

Content: experimentally tested microRNA to target interactions; genes are those of the organism named

Weak evidence from HITS-CLIP, PMID 19536157 (7):
EXTL3, FAM9C, ACIN1, TRIP13, ZBTB34, DYRK3, VHLL

Weak evidence from HITS-CLIP, PMID 23313552 (2):
E2F2, ZMIZ1

Weak evidence from HITS-CLIP, PMID 23824327 (16):
RRAGC, SCOC, NOVA2, GRN, PDP2, NPAP1, PXMP4, NRXN1, CD86, LRRC3C, TESMIN, SLC25A33, SRP9, WNK1, TMED8, ALDOA

Weak evidence from HITS-CLIP, PMID 24906430 (1):
KIAA0040

Weak evidence from HITS-CLIP, PMID 27418678 (1):
- HOOK3 (hook microtubule tethering protein 3)

Weak evidence from PAR-CLIP, PMID 20371350 (6):
- LSM14A (LSM14A mRNA processing body assembly factor)
- RNF152 (ring finger protein 152)
- TMEM184A (transmembrane protein 184A)
- KIAA1191 (KIAA1191)
- KCNJ10 (potassium inwardly rectifying channel subfamily J member 10)
- ADCY2 (adenylate cyclase 2)

Weak evidence from PAR-CLIP, PMID 21572407 (7):
- ARC (activity regulated cytoskeleton associated protein)
- EXT1 (exostosin glycosyltransferase 1)
- MTHFR (methylenetetrahydrofolate reductase)
- PAICS (phosphoribosylaminoimidazole carboxylase and phosphoribosylaminoimidazolesuccinocarboxamide synthase)
- PPP1R14C (protein phosphatase 1 regulatory inhibitor subunit 14C)
- PPP2R5C (protein phosphatase 2 regulatory subunit B'gamma)
- UPP2 (uridine phosphorylase 2)

Weak evidence from PAR-CLIP, PMID 22012620 (3):
SLC1A4, SNRPD1, PATZ1

Weak evidence from PAR-CLIP, PMID 22100165 (2):
TAF8, MED21

Weak evidence from PAR-CLIP, PMID 23446348 (3):
HNRNPUL1, RTL8A, ZNF529

Weak evidence from PAR-CLIP, PMID 23592263 (10):
CCDC117, GZMM, M6PR, MSC, NRAS, PEX10, SCD, SHMT1, SHMT2, WNK2

Weak evidence from PAR-CLIP, PMID 24398324 (1):
- ACVR2B (activin A receptor type 2B)

Weak evidence from PAR-CLIP, PMID 26701625 (12):
COL1A1 DLG5 ECE1 EIF4H ESS2 FOXK1 ISY1-RAB43 MAFK NDRG1 PIAS4 PPIB YWHAZ

Weak evidence from PAR-CLIP, PMID 27292025 (2):
FN3KRP, STAR
